vps37a (ZFIN:ZDB-GENE-030131-8312)
GO-CAM causal activity model. Organism: Danio rerio.

Annotated activities:
- vps37a acts causally upstream of or within locomotory behavior [PMID 22717650]